glycerol hydro-lyase (3-hydroxypropanal-forming)
KEGG reaction R01047

## Equation
Glycerol <=> 3-Hydroxypropanal + H2O

## Compounds
* H2O (C00001, H2O)
* Glycerol (C00116, C3H8O3)
* 3-Hydroxypropanal (C00969, C3H6O2)

## Substrate-product pairs
* Glycerol / 3-Hydroxypropanal (RC00429)

## Pathways
* Glycerolipid metabolism (map00561)

## Enzymes
* glycerol dehydratase (EC 4.2.1.30)

## Orthologs
* glycerol dehydratase large subunit (dhaB, K06120)
* glycerol dehydratase medium subunit (dhbC, K06121)
* glycerol dehydratase small subunit (dhbE, K06122)

## Cross-references
* RHEA: 19768
